archaeosine synthase
Rhea reaction RHEA:54084

Enzyme classification: EC 2.6.1.97, archaeosine synthase
Equation: 7-cyano-7-carbaguanosine(15) in tRNA + L-glutamine + H2O = archaeosine(15) in tRNA + L-glutamate
Participants:
- 7-cyano-7-carbaguanosine(15) in tRNA: GENERIC:10371; reactive part 7-cyano-7-carbaguanine 5'-phosphate residue (CHEBI:82850, position 15)
- L-glutamine [L-glutamine zwitterion]: CHEBI:58359; formula C5H10N2O3, charge 0; SMILES NC(=O)CC[C@H]([NH3+])C(=O)[O-]
- H2O [water]: CHEBI:15377; formula H2O, charge 0; SMILES O
- archaeosine(15) in tRNA: GENERIC:14170; reactive part archaeosine residue (CHEBI:138803, position 15)
- L-glutamate [L-glutamate(1−)]: CHEBI:29985; formula C5H8NO4, charge -1; SMILES [NH3+][C@@H](CCC(=O)[O-])C(=O)[O-]
Reaction SMILES (left to right): *O[C@H]1[C@@H](O)[C@H](N2C=C(C#N)C3=C2N=C(N)NC3=O)O[C@@H]1COP(*)(=O)[O-].NC(=O)CC[C@H]([NH3+])C(=O)[O-].[H]O[H]>>*O[C@H]1[C@@H](O)[C@H](N2C=C(C(N)=[NH2+])C3=C2N=C(N)NC3=O)O[C@@H]1COP(*)(=O)[O-].[NH3+][C@@H](CCC(=O)[O-])C(=O)[O-]
Status: approved, chemically balanced.
Gene Ontology function: GO:0002948 archaeosine synthase activity
Cross-references: MetaCyc RXN-12145

Enzymes curated in Swiss-Prot (2 proteins, 2 organisms):
- Methanocaldococcus jannaschii (strain ATCC 43067 / DSM 2661 / JAL-1 / JCM 10045 / NBRC 100440) (Methanococcus jannaschii): arcS, Archaeosine synthase (Q58428; experimental; PMID:20129918)
- Haloferax volcanii (strain ATCC 29605 / DSM 3757 / JCM 8879 / NBRC 14742 / NCIMB 2012 / VKM B-1768 / DS2) (Halobacterium volcanii): arcS, Archaeosine synthase (D4GTN6; by similarity)

Literature: PMID:22032275, PMID:20129918
